A biosynthetic gene cluster
Organism: Streptomyces qinglanensis (NCBI taxon 943816)
Biosynthetic class: other
Locus: KM365440.1
Annotation: completeness unknown, quality questionable.

Genes, in cluster order
- queC (AIN46707.1; 231 aa, + strand): 7-cyano-7-deazaguanine synthase. predicted role: biosynthetic, additional; domains Asn_synthase
- queE (AIN46709.1; 211 aa, + strand): 7-carboxy-7-deazaguanine synthase
- queD (AIN46708.1; 118 aa, + strand): 6-carboxy-5,6,7,8-tetrahydropterin synthase

References: PMID 25353335

This cluster makes PreQ0 Base (MIBiG BGC0001217).

Compounds
- PreQ0 Base: bioactivity: cytotoxic